# DNAJC2 (DnaJ heat shock protein family (Hsp40) member C2)

Organism: Homo sapiens
Source: CollecTRI2
Regulator class: DNA-binding transcription factor
Content: signed links from curated resources and from text mining of abstracts (ExTRI2); counts in brackets are statements of an increase or a decrease

Activated targets (5):
- ALDH3A1 (aldehyde dehydrogenase 3 family member A1): ExTRI2; PMID 34579723
- CDKN2A (cyclin dependent kinase inhibitor 2A): ExTRI2; PMID 22733129
- NDUFA1 (NADH:ubiquinone oxidoreductase subunit A1): ExTRI2; PMID 34579723
- NDUFAF5 (NADH:ubiquinone oxidoreductase complex assembly factor 5): ExTRI2; PMID 34579723
- PAX6 (paired box 6): ExTRI2 (2 up, 0 down); PMID 24449271

Repressed targets (1):
- DDB2 (damage specific DNA binding protein 2): ExTRI2; PMID 37872164

Targets with no sign in the literature, given a positive sign by the database's default rules (3):
- CDKN2B (cyclin dependent kinase inhibitor 2B): ExTRI2; PMID 22733129
- PARP1 (poly(ADP-ribose) polymerase 1): ExTRI2; PMID 28402505
- HSPA14 (heat shock protein family A (Hsp70) member 14): ExTRI2; PMID 30635648
